Triacetate
KEGG compound C01757
Also called: 3,5-Dioxo-hexanoic acid; 3,5-Dioxohexanoate

Properties
- Formula: C6H8O4
- Exact mass: 144.0423
- Mol weight: 144.1253

Reactions
- Triacetate lactone + H2O <=> Triacetate (R03702, EC 3.1.1.38)
- Triacetate + Acetyl-CoA <=> Acetoacetate + Acetoacetyl-CoA (R13361, EC 2.3.1.319)

Cross-references
- CAS: 2140-49-0
- PubChem: 4890
- ChEBI: 16558
- 3DMET: B00346
- NIKKAJI: J2.734.005I
